Pathway: protoporphyrin-IX biosynthesis
Organism: Xanthomonas oryzae pv. oryzae (strain MAFF 311018)

Class: Porphyrin-containing compound metabolism

Sub-pathway: 5-aminolevulinate from L-glutamyl-tRNA(Glu)
Step 1 of 2: Glutamyl-tRNA reductase, gene hemA (XOO3409), UniProt Q2NZW3, EC 1.2.1.70
  (S)-4-amino-5-oxopentanoate + tRNA(Glu) + NADP(+) = L-glutamyl-tRNA(Glu) + NADPH + H(+) [RHEA:12344]
  Evidence for the pathway: by sequence model
Step 2 of 2: Glutamate-1-semialdehyde 2,1-aminomutase, gene hemL (XOO1128), UniProt Q2P6E4, EC 5.4.3.8
  (S)-4-amino-5-oxopentanoate = 5-aminolevulinate [RHEA:14265]
  Cofactors: pyridoxal 5'-phosphate
  Location: Cytoplasm
  Evidence for the pathway: by sequence model

Sub-pathway: coproporphyrinogen-III from 5-aminolevulinate
Step 2 of 4: Porphobilinogen deaminase, gene hemC (XOO3778), UniProt Q2NYU4, EC 2.5.1.61
  4 porphobilinogen + H2O = hydroxymethylbilane + 4 NH4(+) [RHEA:13185]
  Cofactors: dipyrromethane
  Evidence for the pathway: by sequence model
Step 4 of 4: Uroporphyrinogen decarboxylase, gene hemE (XOO1141), UniProt Q2P6D1, EC 4.1.1.37
  uroporphyrinogen III + 4 H(+) = coproporphyrinogen III + 4 CO2 [RHEA:19865]
  Location: Cytoplasm
  Evidence for the pathway: by sequence model

Sub-pathway: protoporphyrinogen-IX from coproporphyrinogen-III (O2 route)
Step 1 of 1: Oxygen-dependent coproporphyrinogen-III oxidase, gene hemF (XOO4002), UniProt Q2NY70, EC 1.3.3.3
  coproporphyrinogen III + O2 + 2 H(+) = protoporphyrinogen IX + 2 CO2 + 2 H2O [RHEA:18257]
  Cofactors: a divalent metal cation
  Location: Cytoplasm
  Function: Involved in the heme biosynthesis. Catalyzes the aerobic oxidative decarboxylation of propionate groups of rings A and B of coproporphyrinogen-III to yield the vinyl groups in protoporphyrinogen-IX.
  Evidence for the pathway: by sequence model
